L-valine biosynthesis in Syntrophotalea carbinolica (strain DSM 2380 / NBRC 103641 / GraBd1) (Pelobacter carbinolicus)

Class: Amino-acid biosynthesis

Sub-pathway: L-valine from pyruvate
Step 3 of 4: Dihydroxy-acid dehydratase, gene ilvD (Pcar_1911), UniProt Q3A3A5, EC 4.2.1.9
  (2R)-2,3-dihydroxy-3-methylbutanoate => 3-methyl-2-oxobutanoate + H2O [RHEA:24809]
  (2R,3R)-2,3-dihydroxy-3-methylpentanoate => (S)-3-methyl-2-oxopentanoate + H2O [RHEA:27694]
  Cofactors: [2Fe-2S] cluster, Mg(2+)
  Function: Functions in the biosynthesis of branched-chain amino acids. Catalyzes the dehydration of (2R,3R)-2,3-dihydroxy-3-methylpentanoate (2,3-dihydroxy-3-methylvalerate) into 2-oxo-3-methylpentanoate (2-oxo-3-methylvalerate) and of (2R)-2,3-dihydroxy-3-methylbutanoate (2,3-dihydroxyisovalerate) into 2-oxo-3-methylbutanoate (2-oxoisovalerate), the penultimate precursor to L-isoleucine and L-valine, respectively.
  Evidence for the pathway: by sequence model
